Curated chemical-gene interactions, Comparative Toxicogenomics Database
Organism: Mus musculus

Interactions in context:
- the compound inhibits the reaction [beraprost inhibits the reaction [[Galactosamine co-treated with lipopolysaccharide, E coli O55-B5] results in increased expression of GPT protein]] (PMID 28887131)
- the compound inhibits the reaction [ONO 1301 inhibits the reaction [[Galactosamine co-treated with lipopolysaccharide, E coli O55-B5] results in increased expression of GPT protein]] (PMID 28887131)
- the compound inhibits the reaction [ONO 1301 inhibits the reaction [[Galactosamine co-treated with lipopolysaccharide, E coli O55-B5] results in increased expression of MPO protein]] (PMID 28887131)

Effects on cell and tissue processes:
- the compound inhibits the reaction [ONO 1301 inhibits the reaction [[Galactosamine co-treated with lipopolysaccharide, E coli O55-B5] results in increased apoptotic process]], in Liver (PMID 28887131)
- the compound inhibits the reaction [ONO 1301 inhibits the reaction [[Galactosamine co-treated with lipopolysaccharide, E coli O55-B5] results in increased leukocyte migration involved in inflammatory response]], in Liver (PMID 28887131)

Compound: (2-(4-(4-isopropoxybenzyl)-phenylamino) imidazoline) (MeSH C514222)
